Organism: Mus musculus
Source: PhosphoSitePlus regulatory sites

Modified sites with a known effect (2):
- T188 phosphorylation: EKVLAGEtLSVNDPP | domain DZF | function: molecular association, regulation; intracellular localization | process: translation, altered | protein binding: ILF2 (disrupted) | PMID 21123651
- T315 phosphorylation: RQQREDItQSAQHAL | domain DZF | function: molecular association, regulation; intracellular localization | process: translation, altered | protein binding: ILF2 (disrupted) | PMID 21123651

Protein: Ilf3 (interleukin enhancer binding factor 3)
Protein type: DNA-binding; Nucleolus; RNA-binding; Transcription factor
UniProt: Q9Z1X4
